EC 1.7.1.15: nitrite reductase (NADH) (BRENDA)
Synonyms: assimilatory NADH-nitrite reductase, assimilatory nitrite reductase, EC 1.6.6.4, NADH-dependent nitrite oxidoreductase, NADH-dependent nitrite reductase, NADH-nitrite oxidoreductase, NADH:nitrite oxidoreductase, NasB protein, nasD, NasDE, nasE, NiR, nirB, nirD, nitrite reductase (reduced nicotinamide adenine dinucleotide)
KEGG pathways: Microbial metabolism in diverse environments; Nitrogen metabolism
MetaCyc pathways: alkylnitronates degradation; nitrate reduction V (assimilatory)

MacDonald, H.; Cole, J. Molecular cloning and functional analysis of the cysG and nirB genes of Escherichia coli K12, two closely-linked genes required for NADH-dependent nitrite reductase activity (1985), Mol. Gen. Genet., 200, 328-334.
Organisms: Escherichia coli
Natural substrates and products: nitrite + NADH + H+ -> ammonia + NAD+ + H2O
Subunits: x * 88000, apoprotein, SDS-PAGE
Molecular weight: 88000 Da (x * 88000, apoprotein, SDS-PAGE)
Cloning: expressed in Escherichia coli JCB323 cells
Names used: NADH-dependent nitrite oxidoreductase; NiR; nirB

Cammack, R.; Jackson, R.H.; Cornish-Bowden, A.; Cole, J.A. Electron-spin-resonance studies of the NADH-dependent nitrite reductase from Escherichia coli K12 (1982), Biochem. J., 207, 333-339.
Organisms: Escherichia coli
Natural substrates and products: nitrite + NADH + H+ -> ammonia + NAD+ + H2O
Substrates and products: nitrite + reduced methyl viologen -> ammonia + oxidized methyl viologen
Cofactors: FAD; Fe-S center; NADH; siroheme
Subunits: homodimer (2 * 88000, SDS-PAGE)
Molecular weight: 88000 Da (2 * 88000, SDS-PAGE)
Purification: DEAE-cellulose column chromatography
Names used: NADH-dependent nitrite reductase

Jackson, R.H.; Cole, J.A.; Cornish-Bowden, A. The steady-state kinetics of the NADH-dependent nitrite reductase from Escherichia coli K12 (1981), Biochem. J., 199, 171-178.
Organisms: Escherichia coli
Natural substrates and products: nitrite + NADH + H+ -> ammonia + NAD+ + H2O
Substrates and products: hydroxylamine + NADH + H+ -> ?
Cofactors: NADH
Activators (+): NAD+ (the apparent maximum velocity with NADH as varied substrate increases as the NAD+ concentration increases from 0.05 to 0.7 mM with 1 mM nitrite or 100 mM hydroxylamine as oxidized substrate)
Inhibitors (-): NAD+ (NAD+ shows mixed product inhibition with respect to NADH and mixed or uncompetitive inhibition with respect to hydroxylamine)
Names used: NADH-dependent nitrite reductase

Jackson, R.H.; Cornish-Bowden, A.; Cole, J.A. Prosthetic groups of the NADH-dependent nitrite reductase from Escherichia coli K12 (1981), Biochem. J., 193, 861-867.
Organisms: Escherichia coli
Natural substrates and products: nitrite + NADH + H+ -> ammonia + NAD+ + H2O
Substrates and products: horse heart cytochrome c + NADH + H+ -> ?; K3Fe(CN)6 + NADH + H+ -> ?; NADH + H+ + oxidized 2,6-dichlorophenolindophenol -> NAD+ + reduced 2,6-dichlorophenolindophenol
Cofactors: FAD (the enzyme contains one non-covalently bound FAD molecule); Fe-S center (the enzyme contains 5 Fe atoms and 4 acid-labile S atoms per subunit); the enzyme does not contain FMN; NADH; siroheme
Inhibitors (-): KCN (although 1 mM KCN completely inhibits hydroxylamine reduction, it does not inhibit the reduction of K3Fe(CN)6 and only decreases the rate of cytochrome c reduction by 12%); p-chloromercuribenzoate (the reduction of cytochrome c, K3Fe(CN)6 and hydroxylamine is completely inhibited (more than 99%) by 0.02 mM p-chloromercuribenzoate)
Specific activity: 0.052 µmol/min/mg (crude extract, at pH 8.0 and 30°C); 62.4 µmol/min/mg (after 121fold purification, at pH 8.0 and 30°C)
Subunits: x * 88000, SDS-PAGE
Molecular weight: 88000 Da (x * 88000, SDS-PAGE)
Stability: 1 mM nitrite and 5O mM hydroxylamine are equally effective in decreasing the loss of activity after 24h at 40°C from 40% to 10%. No increase in catalytic activity is detected when enzyme is pre-incubated for 15 min with either of these substrates, even when NAD+ is omitted from the assay mixture
Purification: purified in the presence of 1 mM NO2- and 0.01 mM FAD by ammonium sulfate precipitation, DEAE-cellulose column chromatography, DEAE-Sephadex gel filtration, and Sephadex G-25 gel filtration
Names used: EC 1.6.6.4 (formerly); NADH-dependent nitrite reductase; NADH-nitrite oxidoreductase; nirB

Nakano, M.M.; Hoffmann, T.; Zhu, Y.; Jahn, D. Nitrogen and oxygen regulation of Bacillus subtilis nasDEF encoding NADH-dependent nitrite reductase by TnrA and ResDE (1998), J. Bacteriol., 180, 5344-5350.
Organisms: Bacillus subtilis, Bacillus subtilis JH642
Natural substrates and products: nitrite + NADH + H+ -> ammonia + NAD+ + H2O [Bacillus subtilis, Bacillus subtilis JH642]
Cofactors: NADH [Bacillus subtilis]
Expression: up-regulated (under conditions of oxygen limitation, nasDEF expression and nitrite reductase activity are significantly induced. ResDE is mainly (if not exclusively) responsible for nasDEF expression during anaerobic growth regardless of nitrogen sources) [Bacillus subtilis]
Localisation: cytosol [Bacillus subtilis]
Names used: NADH-dependent nitrite reductase [Bacillus subtilis]; nasD [Bacillus subtilis]; NasDE [Bacillus subtilis]; nasE [Bacillus subtilis]

Olmo-Mira, M.F.; Cabello, P.; Pino, C.; Martinez-Luque, M.; Richardson, D.J.; Castillo, F.; Roldan, M.D.; Moreno-Vivian, C. Expression and characterization of the assimilatory NADH-nitrite reductase from the phototrophic bacterium Rhodobacter capsulatus E1F1 (2006), Arch. Microbiol., 186, 339-344.
Organisms: Rhodobacter capsulatus, Rhodobacter capsulatus E1F1
Protein: nasB (Q6WRS9) [Rhodobacter capsulatus, Rhodobacter capsulatus E1F1]
Natural substrates and products: nitrite + NADH + H+ -> ammonia + NAD+ + H2O (NADH is the best acceptor) [Rhodobacter capsulatus, Rhodobacter capsulatus E1F1]
Substrates and products: NADPH is not an effcient electron donor [Rhodobacter capsulatus, Rhodobacter capsulatus E1F1]; nitrite + reduced benzyl viologen -> ammonia + oxidized benzyl viologen [Rhodobacter capsulatus, Rhodobacter capsulatus E1F1]; nitrite + reduced methyl viologen -> ammonia + oxidized methyl viologen [Rhodobacter capsulatus, Rhodobacter capsulatus E1F1]
Cofactors: FAD [Rhodobacter capsulatus]; Fe-S center [Rhodobacter capsulatus]; siroheme [Rhodobacter capsulatus]
Metals and ions: Iron (contains 2.8 mol iron per mol of protein) [Rhodobacter capsulatus]
Inhibitors (-): 2,2'-dipyridyl (68% inhibition at 2 mM) [Rhodobacter capsulatus]; azide (36% inhibition at 2 mM) [Rhodobacter capsulatus]; Cyanate (27% inhibition at 2 mM) [Rhodobacter capsulatus]; cyanide (69% inhibition at 2 mM) [Rhodobacter capsulatus]; dithioerythritol (52% inhibition at 2 mM) [Rhodobacter capsulatus]; the activity of the His6-tagged NasB protein is unaffected by thiocyanate [Rhodobacter capsulatus]; o-phenanthroline (72% inhibition at 2 mM) [Rhodobacter capsulatus]; p-hydroxymercurybenzoate (48% inhibition at 2 mM) [Rhodobacter capsulatus]
KM: 0.02 mM for NADH (at pH 9.0 and 30°C) [Rhodobacter capsulatus]; 0.5 mM for nitrite (at pH 9.0 and 30°C) [Rhodobacter capsulatus]
Specific activity: 2 µmol/min/mg (purified enzyme, at pH 9.0 and 30°C) [Rhodobacter capsulatus]
Subunits: x * 86600, calculated from amino acid sequence [Rhodobacter capsulatus]; x * 90000, His6-tagged enzyme, SDS-PAGE [Rhodobacter capsulatus]
Molecular weight: 86600 Da (x * 86600, calculated from amino acid sequence) [Rhodobacter capsulatus]; 90000 Da (x * 90000, His6-tagged enzyme, SDS-PAGE) [Rhodobacter capsulatus]
pH optimum: 9 [Rhodobacter capsulatus]
Temperature optimum: 30 °C [Rhodobacter capsulatus]
Cloning: expressed in Escherichia coli JM109 cells [Rhodobacter capsulatus]
Purification: Ni-NTA column chromatography [Rhodobacter capsulatus]
Names used: assimilatory NADH-nitrite reductase [Rhodobacter capsulatus]; NasB protein [Rhodobacter capsulatus]

Jackson, R.H.; Cole, J.A.; Cornish-Bowden, A. The steady state kinetics of the NADH-dependent nitrite reductase from Escherichia coli K12. The reduction of single-electron acceptors (1982), Biochem. J., 203, 505-510.
Organisms: Escherichia coli
Natural substrates and products: nitrite + NADH + H+ -> ammonia + NAD+ + H2O
Substrates and products: 2 ferricytochrome c + NADH -> 2 ferrocytochrome c + NAD+ + H+; ferricytochrome c + NADH + H+ <=> ferrocytochrome c + NAD+; hydroxylamine + NADH + H+ -> ?; K3Fe(CN)6 + NADH + H+ -> ?
Cofactors: NADH
Activators (+): NAD+ (at 0.5 mM NAD+, the apparent maximum velocity is 2.3times higher for 0.1 mM cytochrome c as substrate than for 100 mM hydroxylamine)
Inhibitors (-): nitrite (nitrite decrease the rate of NADH-dependent reduction of cytochrome c by 77% and that of Fe(CN)63- by 90%)
KM: 0.0039 mM for cytochrome c (apparent value, at pH 8.0 and 30°C); 0.011 mM for nitrite (apparent value, at pH 8.0 and 30°C); 0.0488 mM for NADH (with cytochrome c as cosubstrate, apparent value, at pH 8.0 and 30°C); 0.1 mM for K3Fe(CN)6 (apparent value, at pH 8.0 and 30°C); 2.91 mM for hydroxylamine (apparent value, at pH 8.0 and 30°C)
Names used: EC 1.6.6.4 (formerly); NADH-dependent nitrite reductase; NADH:nitrite oxidoreductase

Harborne, N.R.; Griffiths, L.; Busby, S.J.; Cole, J.A. Transcriptional control, translation and function of the products of the five open reading frames of the Escherichia coli nir operon (1992), Mol. Microbiol., 6, 2805-2813.
Organisms: Escherichia coli
Protein: nirD (P0A9I8) (NirD polypeptide)
Natural substrates and products: nitrite + NADH + H+ -> ammonia + NAD+ + H2O
Substrates and products: NirB, NirD polypeptides are essential for NADH-dependent nitrite reductase activity
Expression: down-regulated (gene expression is induced during anaerobic growth); up-regulated (gene expression is co-ordinately repressed by oxygen)
Localisation: cytosol
Subunits: x * 12000, NirD polypeptide, SDS-PAGE; x * 90000, NirB polypeptide, SDS-PAGE
Molecular weight: 12000 Da (x * 12000, NirD polypeptide, SDS-PAGE); 90000 Da (x * 90000, NirB polypeptide, SDS-PAGE)
Thermal stability: 4-30 °C (the nitrite reductase activities of concentrated mixtures prepared on ice do not increase during subsequent incubation at 30°C or at 4°C)
Cloning: expressed in Escherichia coli strain JCB387
Purification: ammonium sulfate precipitation
Names used: NADH-dependent nitrite reductase; nirB; nirD (functional subunit of the active enzyme)

Wang, X.; Tamiev, D.; Alagurajan, J.; DiSpirito, A.A.; Phillips, G.J.; Hargrove, M.S. The role of the NADH-dependent nitrite reductase, Nir, from Escherichia coli in fermentative ammonification (2019), Arch. Microbiol., 201, 519-530 .
Organisms: Escherichia coli
Natural substrates and products: nitrite + 3 NADH + 5 H+ -> NH3 + 3 NAD+ + 2 H2O
Cofactors: NADH
Function: metabolism (the enzyme is necessary for nitrate/nitrite assimilation but also either detoxify nitrite or carries out fermentative ammonification in support of anaerobic catabolism. The enzyme confers a significant benefit during fermentative growth that reflects fermentative ammonification rather than detoxification. Fermentative ammonification by the enzyme allows for the energetically favorable fermentation of glucose to formate and acetate)
Localisation: cytoplasm
Names used: NADH-dependent nitrite reductase; NADH-nitrite reductase; NiR

Song, Q.; Wang, B.; Zhao, F.; Han, Y.; Zhou, Z. Expression, characterization and molecular docking of the assimilatory NADH-nitrite reductase from Acidovorax wautersii QZ-4 (2020), Biochem. Eng. J., 159, 107589 .
Organisms: Acidovorax wautersii, Acidovorax wautersii QZ-4
Natural substrates and products: nitrite + 3 NADH + 5 H+ -> NH3 + 3 NAD+ + 2 H2O [Acidovorax wautersii, Acidovorax wautersii QZ-4]
Substrates and products: nitrite + reduced methyl viologen -> NH3 + oxidized methyl viologen (methyl viologen is the best in vitro electron donor) [Acidovorax wautersii, Acidovorax wautersii QZ-4]
Cofactors: NADH [Acidovorax wautersii]
Metals and ions: Fe3+ (131.97% activity at 5 mM) [Acidovorax wautersii]; Mg2+ and Mn2+ have no evident effects on enzyme activity [Acidovorax wautersii]; Zn2+ (126.21% activity at 5 mM) [Acidovorax wautersii]
Inhibitors (-): Al3+ (87.62% residual activity at 5 mM) [Acidovorax wautersii]; Ca2+ (43.78% residual activity at 5 mM) [Acidovorax wautersii]; Cu2+ (65.3% residual activity at 5 mM) [Acidovorax wautersii]; cyanide (20.75% residual activity at 1 mM) [Acidovorax wautersii]; dithiothreitol and EDTA have no evident effects on enzyme activity [Acidovorax wautersii]
Subunits: heterodimer (1 * 100000 + 1 * 14000, SDS-PAGE) [Acidovorax wautersii]; heterodimer (1 * 91750 + 1 * 12400, calculated from amino acid sequence) [Acidovorax wautersii]
pH optimum: 6 [Acidovorax wautersii]
pH range: 5-7 (the enzyme exhibits 95 % of its maximum activity at pH 6.5. At pH 5.0 and 7.0, it remains over 80% relative activity) [Acidovorax wautersii]
Temperature optimum: 30 °C (over 93% activity is retained at 40°C. At 20 and 50°C, the enzyme retains more than 73 and 66% activity, respectively) [Acidovorax wautersii]
pI: 5.7 (subunit nirD, calculated from amino acid sequence) [Acidovorax wautersii]; 6.3 (subunit nirB, calculated from amino acid sequence) [Acidovorax wautersii]
Cloning: expressed in Escherichia coli BL21(DE3) cells [Acidovorax wautersii]
Names used: assimilatory NADH-nitrite reductase [Acidovorax wautersii]; NirBD [Acidovorax wautersii]

Chu, S.; Zhang, D.; Wang, D.; Zhi, Y.; Zhou, P. Heterologous expression and biochemical characterization of assimilatory nitrate and nitrite reductase reveals adaption and potential of Bacillus megaterium NCT-2 in secondary salinization soil (2017), Int. J. Biol. Macromol., 101, 1019-1028 .
Organisms: Priestia megaterium, Priestia megaterium WSH-002
Protein: A0A8D4BLJ9, A0A8D4BRF4 (A0A8D4BLJ9 i.e subunit NasE, A0A8D4BRF4 i.e. electron transfer subunit NasB) [Priestia megaterium, Priestia megaterium WSH-002]
Substrates and products: nitrite + NADH + H+ -> nitrite + NAD+ + H2O [Priestia megaterium, Priestia megaterium WSH-002]; nitrite + reduced methyl viologen -> ammonia + oxidized methyl viologen (the optimum electron donor is methyl viologen plus Na2S2O4) [Priestia megaterium, Priestia megaterium WSH-002]
Metals and ions: Fe2+ (1 mM, 226% of initial activity) [Priestia megaterium]; Mn2+ (1 mM, 110% of initial activity) [Priestia megaterium]; not inhibitory nor activating: Ba2+, EDTA [Priestia megaterium]; Zn2+ (1 mM, 113% of initial activity) [Priestia megaterium]
Inhibitors (-): Al3+ (1 mM, 84% of initial activity) [Priestia megaterium]; Ca2+ (1 mM, 80% of initial activity) [Priestia megaterium]; Cu2+ (1 mM, 54% initial activity) [Priestia megaterium]; Mg2+ (1 mM, 82% of initial activity) [Priestia megaterium]; not inhibitory nor activating: Ba2+, EDTA [Priestia megaterium]
KM: 3.1 mM for nitrite (pH 7.1, 30°C) [Priestia megaterium]
Subunits: x * 87336, electron transfer subunit, x * 80100 catalytic subunit, SDS-PAGE [Priestia megaterium]
pH optimum: 6.5 [Priestia megaterium]
pH range: 6.8 (95% of maximum activity) [Priestia megaterium]
Temperature optimum: 30 °C [Priestia megaterium]
Temperature range: 35 °C (95% of maximum activity) [Priestia megaterium]; 80 °C (50% of maximum activity) [Priestia megaterium]
Cloning: expression in Escherichia coli [Priestia megaterium]
Names used: BMWSH_4089 [Priestia megaterium]; NasB [Priestia megaterium]; nasE [Priestia megaterium]

Bulot, S.; Audebert, S.; Pieulle, L.; Seduk, F.; Baudelet, E.; Espinosa, L.; Pizay, M.C.; Camoin, L.; Magalon, A. Clustering as a means to control nitrate respiration efficiency and toxicity in Escherichia coli (2019), mBio, 10, e01832-19 .
Organisms: Escherichia coli
Natural substrates and products: nitrite + 3 NADH + 5 H+ -> NH3 + 3 NAD+ + 2 H2O
Function: physiological function (the enzyme is a key contributor to regulation of the nitric oxide level during nitrate respiration)
Localisation: cytoplasm
Names used: NADH-dependent nitrite reductase; NirBD

Mohn, M.A.; Thaqi, B.; Fischer-Schrader, K. Isoform-specific NO synthesis by Arabidopsis thaliana nitrate reductase (2019), Plants (Basel), 8, 67 .
Organisms: Arabidopsis thaliana
Protein: NIA2 (P11035), NIA1 (P11832) (NIA2 (P11035): isoform Nia2, cf. EC 1.7.1.1; NIA1 (P11832): isoform Nia1, cf. EC 1.7.1.1)
Substrates and products: nitrite + reduced methyl viologen -> ammonia + oxidized methyl viologen
KM: 0.0103 mM for nitrite (N-terminal plus C-terminal fragment, pH 7, 22°C); 0.0137 mM for nitrite (N-terminal fragment, pH 7, 22°C); 0.0353 mM for nitrite (N-terminal plus C-terminal fragment, pH 7.5, 22°C); 0.0355 mM for nitrite (N-terminal fragment, pH 7.5, 22°C)
kcat: 1.2 s-1 for nitrite (N-terminal plus C-terminal fragment, pH 7, 22°C); 1.8 s-1 for nitrite (N-terminal fragment, pH 7, 22°C); 19.8 s-1 for nitrite (N-terminal fragment, pH 7.5, 22°C); 137.5 s-1 for nitrite (N-terminal plus C-terminal fragment, pH 7.5, 22°C)
Function: physiological function (isoform NIA1 is the more efficient nitrite reductase while isoform NIA2 exhibits higher nitrate reductase activity); physiological function (isoform NIA1 is the more efficient nitrite reductase while isoform NIA2 exhibits higher nitrate reductase activity, reaction of EC 1.7.1.1)
Variants: expression of the N-terminal fragment of NIA1, residues 1-627, i.e. NIA1-Mo-heme; expression of the N-terminal fragment of NIA2, residues 1-625, i.e. NIA2-Mo-heme
pH optimum: 7
Cloning: recombinant expression as two separate fragments in Escherichia coli, the N-terminal Nia1-Mo-heme fragment and a C-terminal fragment containing hinge 2 and the FAD-domain, residues 628-917; recombinant expression as two separate fragments in Escherichia coli, the N-terminal Nia2-Mo-heme fragment and a C-terminal fragment containing hinge 2 and the FAD-domain, residues 626-917
Renaturation: recombinant expression of the N-terminal Nia1-Mo-heme fragment and a C-terminal fragment containing hinge 2 and the FAD-domain, residues 628-917 and mixing of the fragments to restore the electron transfer path; recombinant expression of the N-terminal Nia2-Mo-heme fragment and a C-terminal fragment containing hinge 2 and the FAD-domain, residues 626-917 and mixing of the fragments to restore the electron transfer path
Names used: NIA1; Nia2